Ortholog: iron-siderophore transport system permease protein
KEGG ortholog K25110
Symbol: sirB, fecC, cbrB

[Functional classification]
  KEGG Orthology (KO) > Brite Hierarchies > Protein families: signaling and cellular processes > Transporters
  Transporters > ABC transporters, prokaryotic type > Metallic cation, iron-siderophore and vitamin B12 transporters > Iron-siderophore transporter

[Genes in model organisms]
  Bacillus subtilis subsp. subtilis 168: yfiZ
  Synechocystis sp. PCC 6803: fecC

[Cross-references]
  COG: COG0609
  TC: 3.A.1.14.4 3.A.1.14.24 3.A.1.14.28

[References]
  Dale SE et al. Involvement of SirABC in iron-siderophore import in Staphylococcus aureus. J Bacteriol 186:8356-62 (2004) doi:10.1128/JB.186.24.8356-8362.2004
  Heinrichs JH et al. Identification and characterization of SirA, an iron-regulated protein from Staphylococcus aureus. J Bacteriol 181:1436-43 (1999) doi:10.1128/JB.181.5.1436-1443.1999
  Obando S TA et al. A Cluster of Five Genes Essential for the Utilization of Dihydroxamate Xenosiderophores in Synechocystis sp. PCC 6803. Curr Microbiol 75:1165-1173 (2018) doi:10.1007/s00284-018-1505-1
  Mahe B et al. Differential expression of two siderophore-dependent iron-acquisition pathways in Erwinia chrysanthemi 3937: characterization of a novel ferrisiderophore permease  of the ABC transporter family. Mol Microbiol 18:33-43 (1995) PMID:8596459
